Olfr686 (MGI:MGI:3030520)
Organism: Mus musculus
Type: Gene Ontology causal activity model

Annotated activities:
- Or52x1 acts causally upstream of or within G protein-coupled receptor signaling pathway [sequence alignment: PMID 14611657]
- Or52x1 acts causally upstream of or within sensory perception of smell [sequence alignment: PMID 14611657]
- Or52x1 has olfactory receptor activity [sequence alignment: PMID 14611657]
Other statements:
- Or52x1 (located in membrane) [sequence alignment: PMID 14611657]